Pathway figure: Major pathways of compartmentalized energy metabolism in bloodstream (a) and procyclic (b) life cycle stages of the flagellated and fully oxygen-dependent protist parasite Trypanosoma brucei
Paper: Biochemistry and Evolution of Anaerobic Energy Metabolism in Eukaryotes. Miklós Müller, et al. Microbiol Mol Biol Rev. 2012 Jun;76(2):444-495. PMC3372258, F14

Caption: Major pathways of compartmentalized energy metabolism in bloodstream (a) and procyclic (b) life cycle stages of the flagellated and fully oxygen-dependent protist parasite Trypanosoma brucei. The maps are redrawn based on data reported previously (, , ). (a) In bloodstream forms, Trypanosoma brucei mitochondria help to maintain cell redox homeostasis via glycerol-3-phosphate dehydrogenase and alternative oxidase, which, together with ubiquinone, constitute the whole O2-consuming respiratory chain, which does not, however, produce ATP. The inner mitochondrial membrane ATPase works in reverse; that is, it pumps protons to the intermembrane space while hydrolyzing ATP to ADP. The major metabolic end product pyruvate is generated in the cytosol. The photograph shows a long slender bloodstream form of Trypanosoma brucei with a length of ca. 25 μm (circles in the background are erythrocytes). (Photograph by Rob Koelewijn, Harbor Hospital, Rotterdam, Netherlands.) (b) Energy metabolism is more complex in procyclic T. brucei stages. Succinate is generated both in glycosomes by a soluble fumarate reductase and in mitochondria via a recently functionally characterized soluble mitochondrial fumarate reductase (). Acetate is produced in mitochondria mainly by means of the acetate:succinate CoA-transferase/succinyl-CoA synthetase cycle, but an alternative pathway is also present (). In T. brucei, no lactate is formed from pyruvate (); instead, another end product commonly found in facultative anaerobic animals, alanine, is produced by alanine aminotransferase. The respiratory chain contains not only an alternative oxidase and glycerol-3-phosphate dehydrogenase but also an alternative rotenone-insensitive NADH dehydrogenase (). Abbreviations: CI to CIV, respiratory complexes I to IV; UQ, ubiquinone; C, cytochrome c; A, ATPase; AOX, alternative oxidase; AN, alternative, rotenone-insensitive NADH dehydrogenase; GPDH, glycerol-3-phosphate dehydrogenase; G3P, glycerol-3-phosphate; DHAP, dihydroxyacetone phosphate; GAP, glyceraldehyde-3-phosphate; PGA, 3-phosphoglycerate; [2A], acetate:succinate CoA-transferase (subfamily 1A); [3], succinyl-CoA synthetase; [5], malic enzyme; [6], pyruvate dehydrogenase complex; [8], fumarase; [9], pyruvate kinase; [10], phosphoenolpyruvate carboxykinase (ATP dependent); [11], malate dehydrogenase; [18], alanine aminotransferase; [24], fumarate reductase (soluble, NADH dependent); [42], α-ketoglutarate dehydrogenase; [43], citrate synthase.
